MNXR161939: Phospholipid: diacylglycerol acyltransferase (16:0/20:5(5Z,8Z,11Z,14Z,17Z)/18:3(6Z,9Z,12Z))

Reaction: 1,2-Diacyl-sn-glycerol(16:0/20:5(5Z,8Z,11Z,14Z,17Z)) (MNXM1091517) + Phosphatidylcholine(22:6(4Z,7Z,10Z,13Z,16Z,19Z)/18:3(6Z,9Z,12Z)) (MNXM1093816) = 1-22:6(4Z,7Z,10Z,13Z,16Z,19Z)-2-lysophosphatidylcholine (MNXM1091655) + Triacylglycerol (16:0/20:5(5Z,8Z,11Z,14Z,17Z)/18:3(6Z,9Z,12Z)) (MNXM1094182)
Not balanced or not checked.
Compounds:
- 1,2-Diacyl-sn-glycerol(16:0/20:5(5Z,8Z,11Z,14Z,17Z)) (MNXM1091517; biggM:12dgr160205n3)
- Phosphatidylcholine(22:6(4Z,7Z,10Z,13Z,16Z,19Z)/18:3(6Z,9Z,12Z)) (MNXM1093816; biggM:pc226n3183n6)
- 1-22:6(4Z,7Z,10Z,13Z,16Z,19Z)-2-lysophosphatidylcholine (MNXM1091655; biggM:1agpc226)
- Triacylglycerol (16:0/20:5(5Z,8Z,11Z,14Z,17Z)/18:3(6Z,9Z,12Z)) (MNXM1094182; biggM:tag160205n3183n6)

The same reaction in each source database:
- BiGG PLDAGAT_PALM_EPA_GLNA_PC_8_c (Phospholipid: diacylglycerol acyltransferase (16:0/20:5(5Z,8Z,11Z,14Z,17Z)/18:3(6Z,9Z,12Z))): 1-22:6(4Z,7Z,10Z,13Z,16Z,19Z)-2-lysophosphatidylcholine + Triacylglycerol (16:0/20:5(5Z,8Z,11Z,14Z,17Z)/18:3(6Z,9Z,12Z)) = 1,2-Diacyl-sn-glycerol(16:0/20:5(5Z,8Z,11Z,14Z,17Z)) + Phosphatidylcholine(22:6(4Z,7Z,10Z,13Z,16Z,19Z)/18:3(6Z,9Z,12Z))
